Text mining of the figure suggests these Homo sapiens genes: ITM2B, SFRP4, RMND5B, RMND5A, NPTXR, CDKN2A, EBF1, ZFP36L1, ETF1, TFAP2C, ZFP36L2

Caption: DEGs involved in plant hormone signaling pathway summary of the maize plant response under fertilization. A Auxin (B), Cytokinin (C), Gibberellin (D) Abscisic acid, (E) Ethylene, (F) Brassinosteroid (G) Jasmonic acid, and (H) Salicylic acid signaling pathway. The absolute values of log2 ≥ 1 and FDR < 0.001 were used as the criteria for DEGs. The colour of the box had key enzymes, it also represents up (yellow) and down (green)-regulated genes, and the value in the box is the log2 of the genes in the ear leaf under fertilization
Paper: Gene expression through comparative transcriptome analysis unravels the molecular mechanisms of fertilizer-induced hormonal regulation and leaf senescence in maize for enhanced yield in semiarid regions. Setor Kwami Fudjoe, et al. BMC Plant Biol. 2025;25(NA). PMC11905492, F4
Pathway figure: DEGs involved in plant hormone signaling pathway summary of the maize plant response under fertilization
